Pathway: glycolysis
Organism: Pseudomonas entomophila (strain DSM 28517 / CCUG 61470 / CECT 7985 / L48)

Class: Carbohydrate degradation

Sub-pathway: D-glyceraldehyde 3-phosphate and glycerone phosphate from D-glucose
Step 2 of 4: Glucose-6-phosphate isomerase, gene pgi (PSEEN4737), UniProt Q1I4P0, EC 5.3.1.9
  alpha-D-glucose 6-phosphate = beta-D-fructose 6-phosphate [RHEA:11816]
  Location: Cytoplasm
  Function: Catalyzes the reversible isomerization of glucose-6-phosphate to fructose-6-phosphate.
  Evidence for the pathway: by sequence model

Sub-pathway: D-glyceraldehyde 3-phosphate from glycerone phosphate
Step 1 of 1: Triosephosphate isomerase, gene tpiA (PSEEN0790), UniProt Q1IF47, EC 5.3.1.1
  D-glyceraldehyde 3-phosphate = dihydroxyacetone phosphate [RHEA:18585]
  Location: Cytoplasm
  Evidence for the pathway: by sequence model

Sub-pathway: pyruvate from D-glyceraldehyde 3-phosphate
Step 2 of 5: Phosphoglycerate kinase, gene pgk (PSEEN5022), UniProt Q1I3Y0, EC 2.7.2.3
  (2R)-3-phosphoglycerate + ATP = (2R)-3-phospho-glyceroyl phosphate + ADP [RHEA:14801]
  Location: Cytoplasm
  Evidence for the pathway: by sequence model
Step 3 of 5: 2,3-bisphosphoglycerate-independent phosphoglycerate mutase, gene gpmI (PSEEN0380), UniProt Q1IG62, EC 5.4.2.12
  (2R)-2-phosphoglycerate = (2R)-3-phosphoglycerate [RHEA:15901]
  Cofactors: Mn(2+)
  Function: Catalyzes the interconversion of 2-phosphoglycerate and 3-phosphoglycerate.
  Evidence for the pathway: by sequence model
Step 4 of 5: Enolase, gene eno (PSEEN4200), UniProt Q1I646, EC 4.2.1.11
  (2R)-2-phosphoglycerate = phosphoenolpyruvate + H2O [RHEA:10164]
  Cofactors: Mg(2+)
  Location: Cytoplasm. Secreted. Cell surface
  Function: Catalyzes the reversible conversion of 2-phosphoglycerate (2-PG) into phosphoenolpyruvate (PEP). It is essential for the degradation of carbohydrates via glycolysis.
  Evidence for the pathway: by sequence model
